Relations of Homo sapiens NXF2 in Comparative Toxicogenomics Database, through Pathway Commons
Pathway Commons computed the links between genes from records about chemicals. Many just mean that two genes share a chemical or a treatment in the cited papers.

NXF2 is affected by 17beta-hydroxy-5alpha-androstan-3-one [PMID 29581250]; 5-aza-2'-deoxycytidine [PMID 19401350]; CGP 52608 [PMID 28238834]; perfluorooctane-1-sulfonic acid [PMID 25812627]; perfluorooctanoic acid [PMID 25812627]; valproic acid [PMID 29154799].
NXF2 is in a complex with RORA.